MNXR182648: Digalactosyldiacylglycerol synthase

Reaction: UDP + 1-16:0-2-18:3-digalactosyldiacylglycerol = UDP-alpha-D-galactose + 1-18:3-2-16:2-monogalactosyldiacylglycerol
Not balanced or not checked.
Compounds:
- UDP (MNXM1102128; chebi:58223), C9H11N2O12P2, charge -3, SMILES O=C1C=CN([C@@H]2O[C@H](COP(=O)([O-])OP(=O)([O-])[O-])[C@@H](O)[C@H]2O)C(=O)N1
- 1-16:0-2-18:3-digalactosyldiacylglycerol (MNXM13869; metacycM:CPD-8164), C49H86O15, charge 0, SMILES CC/C=C\C/C=C\C/C=C\CCCCCCCC(=O)O[C@H](COC(=O)CCCCCCCCCCCCCCC)CO[C@@H]1O[C@H](CO[C@@H]2O[C@H](CO)[C@H](O)[C@H](O)[C@H]2O)[C@H](O)[C@H](O)[C@H]1O
- UDP-alpha-D-galactose (MNXM1104754; chebi:66914), C15H22N2O17P2, charge -2, SMILES O=C1C=CN([C@@H]2O[C@H](COP(=O)([O-])OP(=O)([O-])O[C@H]3O[C@H](CO)[C@H](O)[C@H](O)[C@H]3O)[C@@H](O)[C@H]2O)C(=O)N1
- 1-18:3-2-16:2-monogalactosyldiacylglycerol (MNXM7981; metacycM:CPD-8078), C43H72O10, charge 0, SMILES CC/C=C\C/C=C\C/C=C\CCCCCCCC(=O)OC[C@H](CO[C@@H]1O[C@H](CO)[C@H](O)[C@H](O)[C@H]1O)OC(=O)CCCCC/C=C\C/C=C\CCCCC
EC numbers: 2.4.1.241 (digalactosyldiacylglycerol synthase)

The same reaction in each source database:
- ModelSEED rxn38958 (Digalactosyldiacylglycerol synthase; RXN-1225.c.chlamyexp.CPD-8078_CPD-8164): UDP-galactose + 4 H+ + 1-(9Z,12Z,15Z-octadecatrienoyl)-2-(7Z,10Z-hexadecadienoyl)-3-O-beta-D-galactosyl-sn-glycerol = UDP + 1-16:0-2-18:3-digalactosyldiacylglycerol
